Pathway figure: Plant native photorespiratory and cyanobacterial glycolate decarboxylation pathway genes transformed independently into Arabidopsis thaliana
Paper: Expression of cyanobacterial genes enhanced CO2 assimilation and biomass production in transgenic Arabidopsis thaliana. Anum Zeb Abbasi, et al. PeerJ. 2021;9:e11860. PMC8359801, F1
Candidate Homo sapiens genes, from OCR of the figure and alias matching: HPR

Caption: Atmospheric CO2 and Oxygen (O2) combines with metabolite ribulose 1, 5 bisphosphate (RuBP) in a Rubisco catalyzed reaction. The carboxylation reaction initiates Calvin cycle while oxygenation reaction yields phosphoglycerate (3-PGA) and phosphoglycolate (2-PG). Catabolism of 2-PG onset the photorespiratory pathway which is distributed over three compartments i.e. chloroplast, peroxisome, and mitochondria, respectively. 2-PG is converted into glycolate (GCA), glyoxylate (GOA), glycine (GLY), serine (SER), hydroxypyruvate (HPR), glycerate (GCEA), and 3-PGA, respectively. The photorespiratory pathway outputs i.e. CO2 and ammonia (NH3) have also been added in the mitochondria. Cyanobacterial glycolate decarboxylation pathway (labelled 1–5) genes integrated in chloroplast at GCA level. The cyanobacterial pathway comprises of glycolate dehydrogenase (GDH) which produces GOA from GCA, hydroxyacid dehydrogenase (HDH) yields oxalate, oxalate decarboxylase produces formate and one molecule of CO2, and formate dehydrogenase yields another molecule of CO2. These two molecules of CO2 produced after the catabolism of GCA in chloroplast depicts the photorespiratory bypass output and are utilized in Rubisco catalyzed carboxylation reaction.
